Reaction catalysed:
- an S-substituted L-cysteinylglycine + H2O = an S-substituted L-cysteine + glycine
Rhea reactions: an S-substituted L-cysteinylglycine + H2O = an S-substituted L-cysteine + glycine (RHEA:60444)
Cofactors recorded on its proteins: Zn(2+) (8), Mn(2+) (7)

Swiss-Prot proteins (8 in 8 organisms):
- Bos taurus (Bovine): LAP3 (P00727)
- Corynebacterium striatum: tpdA (B2KZE7)
- Homo sapiens (Human): LAP3 (P28838)
- Mesocricetus auratus (Golden hamster): LAP3 (P86249)
- Mus musculus (Mouse): Lap3 (Q9CPY7)
- Rattus norvegicus (Rat): Lap3 (Q68FS4)
- Sus scrofa (Pig): LAP3 (P28839)
- Xenopus tropicalis (Western clawed frog) (Silurana tropicalis): lap3 (Q5XGB9)

This is EC 3.4.13.23, cysteinylglycine-S-conjugate dipeptidase.
Class: Hydrolases (EC 3.-.-.-) > Acting on peptide bonds (peptidases) (EC 3.4.-.-) > Dipeptidases (EC 3.4.13.-)
Comments:
- The enzyme participates in a widespread glutathione-mediated detoxification pathway.
- In animals the activity is usually catalyzed by enzymes that have numerous additional activities, such as EC 3.4.11.1, EC 3.4.11.2 and EC 3.4.13.19.
- However, in the bacterium Corynebacterium sp.Ax20, which degrades axillary secretions, the enzyme appears to be specific for this task.
